Slc27a2 (Long-chain fatty acid transport protein 2, O35488), Mus musculus
============================================================

Lipid metabolism enzyme curated in SwissLipids (SLP:000000430). Curated reactions: 3.

1. ATP + CoA + (5Z,8Z,11Z,14Z)-eicosatetraenoate => (5Z,8Z,11Z,14Z)-eicosatetraenoyl-CoA + AMP + diphosphate (RHEA:19714)
2. ATP + tetracosanoate + CoA => diphosphate + AMP + tetracosanoyl-CoA (RHEA:33640)
3. Fatty acids <= Fatty acids (RHEA:38881)